sesquiterpenoid phytoalexins biosynthesis

Organisms with evidence: Datura stramonium, Hyoscyamus muticus
Source: PlantCyc 17.0

Identifier: PWY-2961
Pathway class: Terpenoid Phytoalexin Biosynthesis; Sesquiterpenoid Biosynthesis
Linked pathways: (2E,6E)-farnesyl pyrophosphate -> trans, trans-farnesyl pyrophosphate biosynthesis
Expected taxonomic range: Magnoliopsida
References: PMID 11149940

Summary:
General information: Phytoalexins are low-molecular weight compounds that are synthesized and accumulated in plants after exposure to microorganisms. They have been suggested to serve as plant antibiotics in the defense systems of plants [PMID 11149940]. Arachidonic acid, cellulose, a sonicate of Phytophtora infestans mycelium and a spore suspension of Penicillium chrysogenum all elicited the formation of the sesquiterpenoid phytoalexins lubimin, 3-hydroxylubimin and rishitin in fruit cavities of Datura stramonium. The vestispirane lubimin is one of the most common of the many sesquiterpenoid phytoalexins isolated from members of the Solanaceae. It is accumulated in tubers of Solanum tuberosum L. (potato), in infected fruits of Solanum melongera L. (aubergine/eggplant) and Datura stramonium (thornapple). Note on the pathway: the biosynthesis of lubimin and related compounds presented in this pathway have largely been investigated by feeding experiments with 3H-labeled compounds. No other enzymes have been reported at the time of this review other than the sesquiterpene cyclase leading to conversion of farnesyl diphosphate into vetispiradiene.

Steps:
1. (2E,6E)-farnesyl pyrophosphate => (-)-vetispiradiene + pyrophosphate (EC 4.2.3.21; RXN-4823)
   enzyme: vetispiradiene synthase [Hyoscyamus muticus], encoded by VS1; evidence: PMID 9204881, 7706281, 8692906. Note: In Solanaceous plants, sesquiterpene cyclases catalyze key regulatory steps in the synthesis of antimicrobial (phytoalexins) sesquiterpenes. The VS1 gene isolated from Hyoscyamus muticus encodes a sesquiterpene cyclase. More specifically, the recombinant enzyme expressed in E.coli has a vetispiradiene synthase activity and converts trans-farnesyl diphosphate into vetispiradiene [PMID 8692906, 9204881]. It requires no cofactors other than Mg2+.
2. (-)-vetispiradiene + a reduced [NADPH-hemoprotein reductase] + dioxygen => solavetivol + an oxidized [NADPH-hemoprotein reductase] + H2O (EC 1.14.-.-; RXN-4842)
   enzyme: vetispiradiene oxygenase [Hyoscyamus muticus], encoded by HPO. Note: Solavetivone, a potent antifungal phytoalexin, is derived from the sesquiterpene (-)-vetispiradiene by a regio- and stereo-specific hydroxylation, followed by a second oxidation to yield the α,β-unsaturated ketone. A single cytochrome P450 enzyme from the plant Hyoscyamus muticus, known as premnaspirodiene oxygenase, catalyzes these two successive reactions. The HPO gene, which encodes the enzyme, has been cloned and expressed in yeast, and the recombinant protein was purified from microsomes isolated from the yeast strains and characterized. The enzyme can also catalyze similar reactions with (+)-valencene, producing nootkatol and nootkatone. Several eremophilane-type (decalin ring system) sesquiterpenes, such as (+)-5-epi-aristolochene and epieremophilene, are also substrates, but the products of the hydroxylation reaction are not oxidized further into ketones.
3. solavetivol + a reduced [NADPH-hemoprotein reductase] + dioxygen => solavetivone + an oxidized [NADPH-hemoprotein reductase] + H2O (RXN-11907)
   enzyme: solavetivol oxidase [Hyoscyamus muticus], encoded by HPO. Note: Solavetivone, a potent antifungal phytoalexin, is derived from the sesquiterpene (-)-vetispiradiene by a regio- and stereo-specific hydroxylation, followed by a second oxidation to yield the α,β-unsaturated ketone. A single cytochrome P450 enzyme from the plant Hyoscyamus muticus, known as premnaspirodiene oxygenase, catalyzes these two successive reactions. The HPO gene, which encodes the enzyme, has been cloned and expressed in yeast, and the recombinant protein was purified from microsomes isolated from the yeast strains and characterized. The enzyme can also catalyze similar reactions with (+)-valencene, producing nootkatol and nootkatone. Several eremophilane-type (decalin ring system) sesquiterpenes, such as (+)-5-epi-aristolochene and epieremophilene, are also substrates, but the products of the hydroxylation reaction are not oxidized further into ketones.
4. solavetivone + dioxygen + a reduced two electron carrier => 15-hydroxysolavetivone + H2O + an oxidized electron carrier (EC 1.14.99; RXN-12828)
   no enzyme is linked to this step in the database
5. 15-hydroxysolavetivone => 2-dehydrolubimin (RXN-4843)
   no enzyme is linked to this step in the database
6. 2-dehydrolubimin + a reduced two electron carrier => lubimin + an oxidized electron carrier (RXN-4844)
   no enzyme is linked to this step in the database
7. lubimin + dioxygen + a reduced two electron carrier => 3-hydroxylubimin + H2O + an oxidized electron carrier (EC 1.14.99; RXN-4845)
   no enzyme is linked to this step in the database
8. 3-hydroxylubimin + a reduced two electron carrier => 3-hydroxy-15-dihydrolubimin + an oxidized electron carrier (RXN-4848)
   no enzyme is linked to this step in the database
9. 3-hydroxylubimin => rishitin (RXN-4846)
   no enzyme is linked to this step in the database
   follows step 7

Genes (2): VS1, HPO
